# C1y-C2x:O1a-*:C1x+C1y-C1x+C2y; C1y-C2y:*-*:C1a+C1y+C1y-C1a+C1y+C2x
KEGG reaction class RC01878 (atom-type changes at the reaction centre, the different atoms and the matched atoms)

Substrate-product pairs
* Loganate / 10-Deoxygeniposidic acid

Reactions
* Loganate <=> 10-Deoxygeniposidic acid (R05898)

Pathways
* Monoterpenoid biosynthesis (rn00902)
* Biosynthesis of secondary metabolites (rn01110)
